GDF5
Type: protein
Organism: Homo sapiens
Identifier: P43026
Protein name: Growth/differentiation factor 5

Targets:
GDF5 up-regulates Cartilage_development (phenotype) (indirect). PMID 21976273
GDF5 up-regulates Ossification (phenotype) (indirect). PMID 21976273
GDF5 up-regulates the activity of BMPR1B by binding. PMID 15890363
GDF5 up-regulates the activity of TRPS1 by relocalization. PMID 18363966
GDF5 increases the expression of ID1 by transcriptional regulation (indirect). PMID 16716349
GDF5 increases the expression of ID3 by transcriptional regulation (indirect). PMID 16716349